Clozapine
Homo sapiens, Comparative Toxicogenomics Database, MeSH D003024

Clozapine results in increased expression of protein:
- AARS1, ABCE1, ACOT2, ACTBL2, AIMP1, ALDOB, AP3B1, ASPH, ASS1, ATAD3B, ATP2A3, ATP5PB, ATXN10, BZW1, CARS1, CCAR1, CCDC47, CDIPT, CENPV, CHORDC1, CKAP4, CLIC4, CTBP1, CTTN, CUL2, CUL3, CXorf49, CYB5R1, DCPH1, DDX46, DHCR24, DHX30, DLAT, DLG2, DNAJB11, EDC4, EEF1A2, EIF2S3, EIF3J, EIF5B, ENO3, EPHB3, ERH, EXOSC4, FAN1, FARSA, FARSB, FEN1, FLOT2, FUBP1, GAPDH, GART, GATM, GHITM, GLRX3, GNA12, GNAS, GOLGA3, GOLGB1, GPI, H1-2, H2AC20, H2AJ, HACD3, HADHB, HARS1, HDGFL2, HMGB2, HSD17B12, ITGA6, KDR, KIF13B, KPNA4, LACTB2, LAMP1, LARP7, LIPA, LMOD2, LRPPRC, LRRK2, MAP1S, MYBBP1A, MYH3, MYL1, NAP1L4, NCAPG, NNMT, NOC2L, NOMO3, NUDT10, NUP160, NUP50, PCBP1, PCNP, PDCD11, PITPNB, PNMA1, PON3, PPA1, PSMC3, PSMC5, PSMD14, PSMD7, PTCD3, PTK2, PTMA, PWP2, PYCR1, RALYL, RAP1GDS1, RFC5, RPL11, RPL19, RPL30, RPL5, RTCB, SAFB, SATB2, SEC31A, SEC61B, SEC63, SETX, SH3GL1, SH3KBP1, SLC25A13, SLC25A24, SLC25A6, SNRNP200, SNRPB, SNX6, SRSF5, TAOK2, TBC1D8B, TBL3, TOP1MT, TTBK1, TTYH2, TUBAL3, TUBB, TUBB8, UAP1L1, UNC45B, USP34, USP5, UTP18, VAPA, VCL, YWHAQ (PMID 34122009)
- APP, ASNS, BACE2, CALCOCO1, CD63, DAB2, DAGLB, FGL1, GABARAPL2, GDF15, HLA-E, IFNGR1, IGFBP1, JAK1, LGALS8, LRP10, MMP14, NCOA4, NOTCH2, RHOB, RNF13, SDCBP, SERINC1, SIRT2, SLC3A2, SQSTM1, TBC1D15, TNFRSF10D, TSPAN3 (PMID 36482696)
- AKT1 (PMID 19440698)
- BAX (PMID 16160616)
- CRP (PMID 17685758)
- INS (PMID 16601995)
- PROC (PMID 20126316)

Clozapine results in decreased expression of protein:
- ACOT7, ACTB, ACTR3, AK1, ALYREF, ANXA1, ANXA5, ANXA6, ARL8A, ATAD3A, ATP6V1A, ATP6V1B1, ATP6V1B2, BCAR1, BCL2L14, CALR, CALU, CANX, CCT7, CD276, CHD4, CNP, CORO1B, CPNE1, CSTF1, CSTF2, DCD, DGCR6, DHX38, DLST, DPYSL3, DPYSL4, DR1, DYNC1LI1, DYNC1LI2, EEF1D, EIF6, ERAP1, EZR, FHOD1, FKBP8, G6PD, GCC2, GPD2, HNRNPD, HSD17B10, HSPA9, IDI1, KCTD12, KHDRBS1, KIF5C, KLHDC2, LCN1, LTA4H, MAP1A, MAP1B, MAPRE1, MAT2A, MAT2B, MDH1, PALS2, NAA10, NAT10, NCAPH, NCBP1, NECTIN2, NES, NIFK, NNT, NPLOC4, NSF, NUP54, PCK2, PDIA3, PDLIM5, PEBP1, PGAM5, PLS3, PPP1R14B, PRMT1, PRPF6, PSMB7, QDPR, RACK1, RAN, RBBP4, RIC8A, RPA1, RPLP0P6, RPN2, RPS11, RPS3, RRBP1, SARS1, SDCBP, SEPTIN14, SFPQ, SIM2, SKP1, SMARCB1, SMC2, SNX1, SOD1, SPTLC1, SRRM2, SRSF7, SSR3, STIM1, STIP1, STRAP, SUCLG1, SYNCRIP, TAGLN2, TCAF1, TES, THRAP3, TLN2, TM9SF2, TMED10, TMPO, TPR, TRA2B, TRIM28, TSPAN3, TUBB6, UBTF, VDAC1, WDR12, ZC3HAV1 (PMID 34122009)
- ALDOB, GLUL, HAAO, HNRNPH2 (PMID 36482696)
- ADIPOQ (PMID 18162013)
- IGF1 (PMID 11769361)

Clozapine results in increased expression of mRNA:
- ASAH1, ASNS, DEPP1, FABP1, FNDC4, GDPD3, HPN, INHBE, LSS, NR0B2, NUPR1, SERPINA3, WIPI1 (PMID 15342952)
- ABCG1, ABLIM2, FGFBP2, LEAP2, MBP, MC1R, OVGP1 (PMID 17346280)
- ACAT2, DHCR7, FDPS, LDLR, SC5D, SREBF1, SREBF2 (PMID 17052361)
- FASN, HMGCR, HMGCS1, SCD (PMID 16027736)
- BAX, BIK, TP53 (PMID 16160616)
- GAD1, KMT2A (PMID 17942719)
- HMOX1, UGT1A1 (PMID 18227147)
- AKT1 (PMID 19440698)
- NRG1 (PMID 19502011)

Clozapine results in decreased expression of mRNA:
- CCL1, CXCL1, CXCL5, IFNG, MMP10, MMP7, SPP1, TNFSF15 (PMID 17346280)
- SLC2A3, TAGLN (PMID 15342952)
- AP1S1 (PMID 17175557)
- CRH (PMID 16205782)

Clozapine results in decreased activity of protein:
- ABCB4, ABCC3, ABCC4, CYP3A4, SLCO1B1, SLCO1B3 (PMID 39023798)
- CYP1A1, CYP1B1 (PMID 33814510)
- ABCB1 (PMID 16810505)
- ABCB11 (PMID 22646477)

Clozapine binds to protein:
- CHRM1, DRD1, DRD2, DRD4, HTR2A (PMID 11997696)
- HRH1, HTR2C, HTR6 (PMID 16983399)
- ALB (PMID 31400341)
- HTR7 (PMID 20827463)

Clozapine results in increased activity of protein:
- CASP3, CASP7 (PMID 22700542)
- CASP1 (PMID 34935985)
- HMGCR (PMID 16027736)
- MPO (PMID 35575633)

Clozapine results in decreased secretion of protein:
- CXCL1, CXCL10, CXCL8 (PMID 36482696)

Clozapine results in increased phosphorylation of protein:
- AKT1, GSK3B (PMID 19440698)

Clozapine analog binds to protein:
- CHRM1, HTR2A (PMID 11997696)

Clozapine affects the expression of protein:
- IFNG, IL5 (PMID 17346280)

Clozapine results in increased secretion of protein:
- IL2RA (PMID 8067274)
- PRL (PMID 11155212)

Clozapine metabolite binds to protein:
- GSTP1 (PMID 21639118)

Clozapine metabolite results in decreased activity of protein:
- GSTP1 (PMID 21639118)

Clozapine affects the secretion of protein:
- INS (PMID 11769361)

Clozapine results in increased lipidation of protein:
- MAP1LC3B (PMID 36482696)

Clozapine affects the expression of mRNA:
- MR1 (PMID 25811541)

Interactions in context:
- Clozapine inhibits the reaction [ABCG2 protein results in increased transport of Mitoxantrone] (PMID 18834354)
- [Cuprizone co-treated with Clozapine] results in increased expression of ACTR5 protein (PMID 34122009)
- [Cuprizone co-treated with Clozapine] results in decreased expression of ADAMTS12 protein (PMID 34122009)
- [Cuprizone co-treated with Clozapine] results in increased expression of ADH5 protein (PMID 34122009)
- Clozapine inhibits the reaction [Dopamine promotes the reaction [AGT protein results in increased secretion of Aldosterone]] (PMID 11549694)
- Clozapine promotes the reaction [Raclopride promotes the reaction [Dopamine promotes the reaction [AGT protein results in increased secretion of Aldosterone]]] (PMID 11549694)
- [stearic acid binds to ALB protein] which affects the susceptibility to Clozapine (PMID 31400341)
- [[stearic acid binds to ALB protein] which affects the susceptibility to Clozapine] which affects the reduction of Cysteine (PMID 31400341)
- [[[stearic acid binds to ALB protein] which affects the susceptibility to Clozapine] which affects the reduction of Cysteine] which affects the activity of ALB protein (PMID 31400341)
- stearic acid inhibits the reaction [Clozapine binds to ALB protein] (PMID 31400341)
- Clozapine inhibits the reaction [Colforsin results in increased expression of ALPP mRNA] (PMID 16036225)
- Clozapine inhibits the reaction [Isoproterenol results in increased expression of ALPP mRNA] (PMID 16036225)
- CSF3 protein inhibits the reaction [Clozapine results in increased expression of BAX mRNA] (PMID 16160616)
- [Cuprizone co-treated with Clozapine] results in decreased expression of BAZ1B protein (PMID 34122009)
- CSF3 protein inhibits the reaction [Clozapine results in increased expression of BIK mRNA] (PMID 16160616)
- Palmitic Acid promotes the reaction [Clozapine results in increased activity of CASP3 protein] (PMID 22700542)
- Palmitic Acid promotes the reaction [Clozapine results in increased activity of CASP7 protein] (PMID 22700542)
- [Cuprizone co-treated with Clozapine] results in increased expression of CCDC47 protein (PMID 34122009)
- [Cuprizone co-treated with Clozapine] results in increased expression of CFAP210 protein (PMID 34122009)
- [Cuprizone co-treated with Clozapine] results in increased expression of CHCHD2 protein (PMID 34122009)
- [Cuprizone co-treated with Clozapine] results in decreased expression of CLIC1 protein (PMID 34122009)
- CLOCK gene SNP affects the susceptibility to Clozapine (PMID 15331141)
- [Cuprizone co-treated with Clozapine] results in increased expression of COL5A2 protein (PMID 34122009)
- COMT gene polymorphism results in increased susceptibility to Clozapine (PMID 17123785)
- COMT protein affects the susceptibility to Clozapine (PMID 17123785)
- [Cuprizone co-treated with Clozapine] results in decreased expression of COPS3 protein (PMID 34122009)
- CSF3 protein inhibits the reaction [Clozapine results in increased expression of TP53 mRNA] (PMID 16160616)
- CYP1A1 protein results in increased metabolism of Clozapine (PMID 18809730)
- [Ciprofloxacin results in decreased activity of CYP1A2 protein] which results in increased abundance of Clozapine (PMID 11151749)
- Clozapine inhibits the reaction [Tetrachlorodibenzodioxin results in increased activity of CYP1A2 protein] (PMID 18493746)
- CYP1A2 gene polymorphism affects the metabolism of Clozapine (PMID 16044115)
- CYP1A2 gene SNP affects the susceptibility to Clozapine (PMID 15206669)
- CYP1A2 gene SNP results in decreased metabolism of Clozapine (PMID 12919186)
- CYP1A2 gene SNP results in decreased susceptibility to Clozapine (PMID 11763009)
- CYP1A2 gene SNP results in increased metabolism of Clozapine (PMID 11763009, 15206669)
- CYP1A2 protein affects the metabolism of Clozapine (PMID 15286053, 15883149, 15949157)
- CYP1A2 protein affects the susceptibility to Clozapine (PMID 12919186)
- [CYP1A2 protein co-treated with CYP2C9 protein co-treated with CYP3A4 protein co-treated with CYP2D6 protein co-treated with CYP2C19 protein] affects the susceptibility to Clozapine (PMID 23397584)
- CYP1A2 protein polymorphism affects the metabolism of Clozapine (PMID 15949157)
- CYP1A2 protein results in increased metabolism of Clozapine (PMID 16044115, 18809730, 27320963)
- Smoke affects the reaction [CYP1A2 gene polymorphism affects the metabolism of Clozapine] (PMID 16044115)
- Smoke promotes the reaction [CYP1A2 protein results in increased metabolism of Clozapine] (PMID 16044115)
- CYP1B1 protein results in increased metabolism of Clozapine (PMID 18809730)
- CYP2C19 protein results in increased metabolism of Clozapine (PMID 18809730, 27320963)
- CYP2C8 protein results in increased metabolism of Clozapine (PMID 18809730, 27320963)
- [Clozapine results in decreased activity of CYP2C9 protein] which results in increased susceptibility to Phenytoin (PMID 17961958)
- CYP2C9 protein results in increased metabolism of Clozapine (PMID 18809730)
- CYP2D6 protein affects the metabolism of Clozapine (PMID 15286053)
- CYP2D6 protein results in increased metabolism of Clozapine (PMID 18809730, 27320963)
- CYP2J2 protein results in increased metabolism of Clozapine (PMID 18809730)
- Clozapine promotes the reaction [NR1I2 protein results in increased expression of CYP3A4 mRNA] (PMID 21402137)
- CYP3A4 protein affects the metabolism of Clozapine (PMID 15286053)
- CYP3A4 protein results in increased metabolism of Clozapine (PMID 18809730, 27320963)
- N-Methyl-3,4-methylenedioxyamphetamine inhibits the reaction [Clozapine promotes the reaction [NR1I2 protein results in increased expression of CYP3A4 mRNA]] (PMID 21402137)
- CYP3A5 protein results in increased metabolism of Clozapine (PMID 18809730)
- DISC1 gene mutant form results in decreased susceptibility to Clozapine (PMID 20531374)
- DISC1 protein affects the susceptibility to Clozapine (PMID 20531374)
- [Cuprizone co-treated with Clozapine] results in decreased expression of DNAH11 protein (PMID 34122009)
- [Cuprizone co-treated with Clozapine] results in increased expression of DNAJA3 protein (PMID 34122009)
- [Cuprizone co-treated with Clozapine] results in decreased expression of DPP3 protein (PMID 34122009)
- DRD1 gene polymorphism affects the susceptibility to Clozapine (PMID 17092969)
- DRD1 protein affects the susceptibility to Clozapine (PMID 17092969)
- [Clozapine co-treated with DRD2 gene polymorphism] results in increased secretion of PRL protein (PMID 15286066)
- DRD2 gene affects the susceptibility to Clozapine (PMID 15830237)
- DRD2 gene polymorphism affects the susceptibility to Clozapine (PMID 16278074)
- DRD2 gene SNP results in increased susceptibility to Clozapine (PMID 20375926)
- DRD3 gene polymorphism results in decreased susceptibility to Clozapine (PMID 20029384)
- DRD3 protein affects the susceptibility to Clozapine (PMID 20029384)
- Clozapine inhibits the reaction [Dopamine results in increased activity of DRD4 protein] (PMID 31323226)
- DRD4 gene polymorphism affects the susceptibility to Clozapine (PMID 16223700)
- DTNBP1 gene polymorphism results in increased susceptibility to Clozapine (PMID 19369910)
- DTNBP1 protein affects the susceptibility to Clozapine (PMID 19369910)
- [Cuprizone co-treated with Clozapine] results in decreased expression of EIF3C protein (PMID 34122009)
- [Cuprizone co-treated with Clozapine] results in increased expression of EIF3M protein (PMID 34122009)
- [Cuprizone co-treated with Clozapine] results in decreased expression of EIF4A3 protein (PMID 34122009)
- [Cuprizone co-treated with Clozapine] results in increased expression of EIF4E protein (PMID 34122009)
- [Cuprizone co-treated with Clozapine] results in decreased expression of ERP44 protein (PMID 34122009)
- [Cuprizone co-treated with Clozapine] results in decreased expression of EWSR1 protein (PMID 34122009)
- [Clozapine analog co-treated with Hydrogen Peroxide] results in increased expression of FASLG mRNA (PMID 16510162)
- [Clozapine co-treated with Hydrogen Peroxide co-treated with Tretinoin] results in increased expression of FASLG mRNA (PMID 16510162)
- [Clozapine analog co-treated with Hydrogen Peroxide] results in decreased expression of FCGR3B mRNA (PMID 16510162)
- [Clozapine co-treated with Hydrogen Peroxide] results in decreased expression of FCGR3B protein (PMID 16510162)
- FMO1 protein results in increased metabolism of Clozapine (PMID 18809730)
- FMO3 protein results in increased metabolism of Clozapine (PMID 18809730, 27320963)
- [Cuprizone co-treated with Clozapine] results in decreased expression of FSTL1 protein (PMID 34122009)
- [Cuprizone co-treated with Clozapine] results in decreased expression of GNAS protein (PMID 34122009)
- GNB3 gene polymorphism results in decreased susceptibility to Clozapine (PMID 18855531)
- GNB3 gene polymorphism results in increased susceptibility to Clozapine (PMID 16139171)
- GNB3 protein affects the susceptibility to Clozapine (PMID 18855531)
- [Cuprizone co-treated with Clozapine] results in increased expression of GOT2 protein (PMID 34122009)
- [Chloroquine co-treated with Clozapine] results in increased secretion of GPT protein (PMID 36482696)
- GSTA1 protein results in decreased activity of Clozapine (PMID 20849150)
- GSTA1 protein results in increased glutathionylation of Clozapine (PMID 20849150)
- GSTM1 protein results in decreased activity of Clozapine (PMID 20849150)
- GSTM1 protein results in increased glutathionylation of Clozapine (PMID 20849150)
- GSTP1 protein affects the metabolism of Clozapine metabolite (PMID 24185126)
- GSTP1 protein results in decreased activity of Clozapine (PMID 20849150)
- GSTP1 protein results in increased glutathionylation of Clozapine (PMID 20849150)
- [Cuprizone co-treated with Clozapine] results in decreased expression of HAT1 protein (PMID 34122009)
- [Cuprizone co-treated with Clozapine] results in decreased expression of HCLS1 protein (PMID 34122009)
- [Clozapine results in increased activity of HMGCR protein] which results in increased abundance of Cholesterol (PMID 16027736)
- [Clozapine results in increased activity of HMGCR protein] which results in increased abundance of Triglycerides (PMID 16027736)
- [Cuprizone co-treated with Clozapine] results in decreased expression of HSP90B2P protein (PMID 34122009)
- Clozapine binds to and affects the activity of HTR1A protein (PMID 15482641)
- Clozapine binds to and results in decreased activity of HTR2A protein (PMID 16314884, 20521326)
- Clozapine inhibits the reaction [Ketanserin binds to HTR2A protein] (PMID 16314884)
- HTR2A gene SNP results in increased susceptibility to Clozapine (PMID 16314884)
- HTR2A protein affects the susceptibility to Clozapine (PMID 16314884)
- HTR2C gene polymorphism affects the susceptibility to Clozapine (PMID 19142101, 19142110)
- HTR2C gene SNP affects the susceptibility to Clozapine (PMID 15635667)
- HTR2C promoter SNP affects the susceptibility to Clozapine (PMID 12668355)
- HTR2C protein affects the susceptibility to Clozapine (PMID 19142101)
- Clozapine binds to and results in decreased activity of HTR3A protein (PMID 19696922)
- HTR3A protein affects the susceptibility to Clozapine (PMID 20168265)
- [Cuprizone co-treated with Clozapine] results in increased expression of HTR6 protein (PMID 34122009)
- [Clozapine binds to and results in decreased activity of HTR7 protein] inhibits the reaction [5-carboxamidotryptamine results in increased abundance of Cyclic AMP] (PMID 14578406)
- Clozapine inhibits the reaction [Risperidone binds to and results in decreased activity of HTR7 protein] (PMID 20827463)
- [Cuprizone co-treated with Clozapine] results in decreased expression of IDH2 protein (PMID 34122009)
- [Cuprizone co-treated with Clozapine] results in decreased expression of JSRP1 protein (PMID 34122009)
- Clozapine inhibits the reaction [KCNH2 protein results in increased transport of Thallium] (PMID 21158687)
- [Cuprizone co-treated with Clozapine] results in decreased expression of KIZ protein (PMID 34122009)
- [Cuprizone co-treated with Clozapine] results in increased expression of KPNA4 protein (PMID 34122009)
- [Cuprizone co-treated with Clozapine] results in decreased expression of KREMEN1 protein (PMID 34122009)
- [Cuprizone co-treated with Clozapine] results in increased expression of LEMD2 protein (PMID 34122009)
- LEP protein affects the susceptibility to Clozapine (PMID 17502770)
- [Cuprizone co-treated with Clozapine] results in decreased expression of LSS protein (PMID 34122009)
- [Cuprizone co-treated with Clozapine] results in decreased expression of MAGT1 protein (PMID 34122009)
- [Chloroquine co-treated with Clozapine] results in increased lipidation of MAP1LC3B protein (PMID 36482696)
- [Cuprizone co-treated with Clozapine] results in decreased expression of MAPRE1 protein (PMID 34122009)
- [Cuprizone co-treated with Clozapine] results in decreased expression of MDC1 protein (PMID 34122009)
- Clozapine promotes the reaction [MPO protein results in increased abundance of Hypochlorous Acid] (PMID 35575633)
- Clozapine promotes the reaction [[MPO protein results in increased metabolism of chlorodimedone] which results in increased abundance of Hypochlorous Acid] (PMID 35575633)
- MPO protein results in increased oxidation of Clozapine (PMID 35575633)
- [Cuprizone co-treated with Clozapine] results in decreased expression of MTA2 protein (PMID 34122009)
- [Cuprizone co-treated with Clozapine] results in decreased expression of MTDH protein (PMID 34122009)
- MTHFR gene polymorphism affects the susceptibility to Clozapine (PMID 20547447)
- MTHFR protein affects the susceptibility to Clozapine (PMID 20547447)
- [Cuprizone co-treated with Clozapine] results in decreased expression of MYADM protein (PMID 34122009)
- [Cuprizone co-treated with Clozapine] results in decreased expression of MYH10 protein (PMID 34122009)
- NFE2L2 protein affects the susceptibility to Clozapine (PMID 21540358)
- Clozapine inhibits the reaction [NQO2 protein results in increased reduction of Vitamin K 3] (PMID 29281794)
- NQO2 gene SNP affects the susceptibility to Clozapine (PMID 14617031)
- NQO2 protein results in increased reduction of Clozapine metabolite (PMID 29281794)
- [Cuprizone co-treated with Clozapine] results in decreased expression of NUMA1 protein (PMID 34122009)
- OXT protein affects the susceptibility to Clozapine (PMID 20196918)
- [Cuprizone co-treated with Clozapine] results in decreased expression of PALM2AKAP2 protein (PMID 34122009)
- [Cuprizone co-treated with Clozapine] results in increased expression of PANK3 protein (PMID 34122009)
- [Cuprizone co-treated with Clozapine] results in decreased expression of PCLO protein (PMID 34122009)
- [Cuprizone co-treated with Clozapine] results in decreased expression of PDIA4 protein (PMID 34122009)
- [Cuprizone co-treated with Clozapine] results in decreased expression of PHF14 protein (PMID 34122009)
- [Cuprizone co-treated with Clozapine] results in increased expression of PPP4R2 protein (PMID 34122009)
- [Cuprizone co-treated with Clozapine] results in increased expression of PRDX1 protein (PMID 34122009)
- [Cuprizone co-treated with Clozapine] results in decreased expression of PRKAR2A protein (PMID 34122009)
- [Risperidone co-treated with Clozapine] results in increased expression of PRL protein (PMID 18562423)
- [Cuprizone co-treated with Clozapine] results in decreased expression of PRPF6 protein (PMID 34122009)
- [Cuprizone co-treated with Clozapine] results in increased expression of PSMB5 protein (PMID 34122009)
- [Cuprizone co-treated with Clozapine] results in increased expression of RAC1 protein (PMID 34122009)
- [Cuprizone co-treated with Clozapine] results in increased expression of RNF20 protein (PMID 34122009)
- [Cuprizone co-treated with Clozapine] results in decreased expression of RSF1 protein (PMID 34122009)
- [Cuprizone co-treated with Clozapine] results in increased expression of RSPRY1 protein (PMID 34122009)
- [Cuprizone co-treated with Clozapine] results in increased expression of SET protein (PMID 34122009)
- [Cuprizone co-treated with Clozapine] results in decreased expression of SF3B3 protein (PMID 34122009)
- [Cuprizone co-treated with Clozapine] results in decreased expression of SFXN1 protein (PMID 34122009)
- [Cuprizone co-treated with Clozapine] results in decreased expression of SH3PXD2B protein (PMID 34122009)
- Clozapine inhibits the reaction [SLC22A2 protein results in increased uptake of 4-(4-dimethylaminostyryl)-1-methylpyridinium] (PMID 21599003)
- Clozapine inhibits the reaction [SLC22A5 protein results in increased uptake of Carnitine] (PMID 30465787)
- SLC6A3 5' UTR affects the susceptibility to Clozapine (PMID 20580759)
- [SLC6A4 gene polymorphism results in decreased uptake of Serotonin] which results in decreased susceptibility to Clozapine (PMID 20452607)
- SLC6A4 protein affects the susceptibility to Clozapine (PMID 20452607)
- [Cuprizone co-treated with Clozapine] results in decreased expression of SMARCC2 protein (PMID 34122009)
- [Cuprizone co-treated with Clozapine] results in decreased expression of SMC3 protein (PMID 34122009)
- SNAP25 gene SNP affects the susceptibility to Clozapine (PMID 15823421)
- Clozapine inhibits the reaction [25-hydroxycholesterol results in decreased activity of SREBF2 protein] (PMID 17052361)
- Clozapine results in increased cleavage of and results in increased activity of SREBF2 protein (PMID 17052361)
- [Cuprizone co-treated with Clozapine] results in increased expression of SRSF2 protein (PMID 34122009)
- [Cuprizone co-treated with Clozapine] results in increased expression of SRSF5 protein (PMID 34122009)
- [Cuprizone co-treated with Clozapine] results in decreased expression of SUCLA2 protein (PMID 34122009)
- [Cuprizone co-treated with Clozapine] results in decreased expression of TBCB protein (PMID 34122009)
- [Cuprizone co-treated with Clozapine] results in decreased expression of TGOLN2 protein (PMID 34122009)
- [Cuprizone co-treated with Clozapine] results in increased expression of TMEM109 protein (PMID 34122009)
- TNF protein affects the susceptibility to Clozapine (PMID 20521320)
- [Cuprizone co-treated with Clozapine] results in decreased expression of TPM2 protein (PMID 34122009)
- [Cuprizone co-treated with Clozapine] results in decreased expression of TPM3 protein (PMID 34122009)
- [Cuprizone co-treated with Clozapine] results in decreased expression of TPM4 protein (PMID 34122009)
- [Cuprizone co-treated with Clozapine] results in decreased expression of TUBB4B protein (PMID 34122009)
- [Cuprizone co-treated with Clozapine] results in increased expression of UBA2 protein (PMID 34122009)
- UGT1A4 protein SNP results in increased glucuronidation of Clozapine (PMID 15708967)
- [Cuprizone co-treated with Clozapine] results in decreased expression of VAPB protein (PMID 34122009)
- [Cuprizone co-treated with Clozapine] results in decreased expression of WARS1 protein (PMID 34122009)

Effects on cell and tissue processes:
- [Clozapine co-treated with Hydrogen Peroxide] results in increased apoptotic process, in Neutrophils (PMID 16510162)
- [[Clozapine co-treated with Hydrogen Peroxide] results in increased apoptotic process] which results in increased expression of FASLG, in Neutrophils (PMID 16510162)
- Clozapine results in increased apoptotic process, in Neutrophils (PMID 16160616)
- CSF3 protein inhibits the reaction [Clozapine results in increased apoptotic process], in Neutrophils (PMID 16160616)
- [Tretinoin co-treated with Clozapine] results in increased apoptotic process, in HL-60 Cells (PMID 27368152)
- Clozapine results in decreased carnitine transmembrane transport, in Hep G2 Cells (PMID 30465787)
- Clozapine results in decreased carnitine transmembrane transport, in Kidney Tubules, Proximal, Cell Line, Transformed (PMID 30465787)
- [Clozapine results in decreased carnitine transmembrane transport] which results in decreased uptake of Carnitine, in Hep G2 Cells (PMID 30465787)
- [Clozapine results in decreased carnitine transmembrane transport] which results in decreased uptake of Carnitine, in Kidney Tubules, Proximal, Cell Line, Transformed (PMID 30465787)
- Clozapine metabolite results in increased cell death, in Neutrophils (PMID 10340918)
- Clozapine results in increased cell death, in HL-60 Cells (PMID 27368152)
- Clozapine results in increased cell death, in Hepatocytes, Cells, Cultured (PMID 28919358)
- [Tretinoin co-treated with Clozapine] results in increased cell death, in HL-60 Cells (PMID 27368152)
- [Tretinoin results in increased susceptibility to Clozapine] which results in increased cell death, in HL-60 Cells (PMID 27368152)
- [Tretinoin results in increased cell differentiation] affects the reaction [Clozapine results in increased expression of FASLG], in HL-60 Cells (PMID 16510162)
- benzoylcarbonyl-aspartyl-glutamyl-valyl-aspartyl-fluoromethyl ketone inhibits the reaction [[Tretinoin co-treated with Clozapine] results in decreased cell population proliferation], in HL-60 Cells (PMID 27368152)
- Clozapine results in decreased cell population proliferation, in HL-60 Cells (PMID 27368152)
- Clozapine results in decreased cell population proliferation, in Hepatocytes, Cells, Cultured (PMID 28919358)
- Clozapine results in increased cell population proliferation, in Brain, Cell Line, Tumor (PMID 19440698)
- thioperamide inhibits the reaction [[Tretinoin co-treated with Clozapine] results in decreased cell population proliferation], in HL-60 Cells (PMID 27368152)
- [Tretinoin co-treated with Clozapine] results in decreased cell population proliferation, in HL-60 Cells (PMID 27368152)
- [Tretinoin results in increased susceptibility to Clozapine] which results in decreased cell population proliferation, in HL-60 Cells (PMID 27368152)
- Clozapine results in decreased hexokinase activity, in Erythrocytes (PMID 28266800)
- Clozapine inhibits the reaction [[Dopamine results in increased activity of DRD4 protein] which results in increased positive regulation of adenylate cyclase-activating G protein-coupled receptor signaling pathway], in CHO Cells (PMID 31323226)
- Clozapine affects positive regulation of cell death, in Hep G2 Cells (PMID 23397584)
- Clozapine promotes the reaction [[[CASP1 protein results in increased positive regulation of cytokine production involved in inflammatory response] which results in increased positive regulation of interleukin-1 beta production] which results in increased secretion of IL1B protein], in Monocytes, THP-1 Cells (PMID 34935985)
- [Clozapine results in increased positive regulation of cytokine production involved in inflammatory response] which results in increased secretion of IL1B protein, in Monocytes, THP-1 Cells (PMID 34935985)
- N-acetyl-tyrosyl-valyl-alanyl-aspartyl chloromethyl ketone inhibits the reaction [[Clozapine results in increased positive regulation of cytokine production involved in inflammatory response] which results in increased secretion of IL1B protein], in Monocytes, THP-1 Cells (PMID 34935985)
- Clozapine affects regulation of heart rate, in Cardiovascular System (PMID 14751435)
- Clozapine results in increased regulation of heart rate, in Heart (PMID 11199953)
- Clozapine results in increased regulation of heart rate, in Cardiovascular System (PMID 11483480)
- Clozapine results in increased response to oxidative stress, in Neutrophils (PMID 16160616)
- Clozapine results in decreased xenobiotic metabolic process, in Microsomes, Liver (PMID 33957192)
- [Clozapine results in decreased xenobiotic metabolic process] which results in decreased chemical synthesis of Paliperidone Palmitate, in Microsomes, Liver (PMID 33957192)
- [Clozapine results in decreased xenobiotic metabolic process] which results in decreased export of Risperidone, in Caco-2 Cells (PMID 33957192)
- [Clozapine results in decreased xenobiotic metabolic process] which results in decreased hydroxylation of Risperidone, in Microsomes, Liver (PMID 33957192)
